Pathway: peptidoglycan biosynthesis
Organism: Geobacter sulfurreducens (strain ATCC 51573 / DSM 12127 / PCA)

Class: Cell wall biogenesis

Member: D-alanine--D-alanine ligase, gene ddl (GSU3066), UniProt Q748D8, EC 6.3.2.4
  2 D-alanine + ATP = D-alanyl-D-alanine + ADP + phosphate + H(+) [RHEA:11224]
  Cofactors: Mg(2+), Mn(2+)
  Location: Cytoplasm
  Function: Cell wall formation.
  Evidence for the pathway: by sequence model
Member: Probable peptidoglycan glycosyltransferase FtsW, gene ftsW (GSU3070), UniProt Q748D5, EC 2.4.99.28
  [GlcNAc-(1->4)-Mur2Ac(oyl-L-Ala-gamma-D-Glu-L-Lys-D-Ala-D-Ala)](n)-di-trans,octa-cis-undecaprenyl diphosphate + beta-D-GlcNAc-(1->4)-Mur2Ac(oyl-L-Ala-gamma-D-Glu-L-Lys-D-Ala-D-Ala)-di-trans,octa-cis-undecaprenyl diphosphate = [GlcNAc-(1->4)-Mur2Ac(oyl-L-Ala-gamma-D-Glu-L-Lys-D-Ala-D-Ala)](n+1)-di-trans,octa-cis-undecaprenyl diphosphate + di-trans,octa-cis-undecaprenyl diphosphate + H(+) [RHEA:23708]
  Location: Cell inner membrane; Multi-pass membrane protein
  Evidence for the pathway: by sequence model
Member: Phospho-N-acetylmuramoyl-pentapeptide-transferase, gene mraY (GSU3072), UniProt Q748D3, EC 2.7.8.13
  UDP-N-acetyl-alpha-D-muramoyl-L-alanyl-gamma-D-glutamyl-meso-2,6-diaminopimeloyl-D-alanyl-D-alanine + di-trans,octa-cis-undecaprenyl phosphate = di-trans,octa-cis-undecaprenyl diphospho-N-acetyl-alpha-D-muramoyl-L-alanyl-D-glutamyl-meso-2,6-diaminopimeloyl-D-alanyl-D-alanine + UMP [RHEA:28386]
  Cofactors: Mg(2+)
  Location: Cell inner membrane; Multi-pass membrane protein
  Function: Catalyzes the initial step of the lipid cycle reactions in the biosynthesis of the cell wall peptidoglycan: transfers peptidoglycan precursor phospho-MurNAc-pentapeptide from UDP-MurNAc-pentapeptide onto the lipid carrier undecaprenyl phosphate, yielding undecaprenyl-pyrophosphoryl-MurNAc-pentapeptide, known as lipid I.
  Evidence for the pathway: by sequence model
Member: UDP-N-acetylglucosamine 1-carboxyvinyltransferase, gene murA (GSU3102), UniProt Q748B3, EC 2.5.1.7
  phosphoenolpyruvate + UDP-N-acetyl-alpha-D-glucosamine = UDP-N-acetyl-3-O-(1-carboxyvinyl)-alpha-D-glucosamine + phosphate [RHEA:18681]
  Location: Cytoplasm
  Function: Cell wall formation. Adds enolpyruvyl to UDP-N-acetylglucosamine.
  Evidence for the pathway: by sequence model
Member: UDP-N-acetylenolpyruvoylglucosamine reductase, gene murB (GSU3067), UniProt P61435, EC 1.3.1.98
  UDP-N-acetyl-alpha-D-muramate + NADP(+) = UDP-N-acetyl-3-O-(1-carboxyvinyl)-alpha-D-glucosamine + NADPH + H(+) [RHEA:12248]
  Cofactors: FAD
  Location: Cytoplasm
  Function: Cell wall formation.
  Evidence for the pathway: by sequence model
Member: UDP-N-acetylmuramate--L-alanine ligase, gene murC (GSU3068), UniProt P61679, EC 6.3.2.8
  UDP-N-acetyl-alpha-D-muramate + L-alanine + ATP = UDP-N-acetyl-alpha-D-muramoyl-L-alanine + ADP + phosphate + H(+) [RHEA:23372]
  Location: Cytoplasm
  Evidence for the pathway: by sequence model
Member: UDP-N-acetylmuramoylalanine--D-glutamate ligase, gene murD (GSU3071), UniProt Q748D4, EC 6.3.2.9
  UDP-N-acetyl-alpha-D-muramoyl-L-alanine + D-glutamate + ATP = UDP-N-acetyl-alpha-D-muramoyl-L-alanyl-D-glutamate + ADP + phosphate + H(+) [RHEA:16429]
  Location: Cytoplasm
  Function: Cell wall formation. Catalyzes the addition of glutamate to the nucleotide precursor UDP-N-acetylmuramoyl-L-alanine (UMA).
  Evidence for the pathway: by sequence model
Member: UDP-N-acetylmuramoyl-L-alanyl-D-glutamate--2,6-diaminopimelate ligase, gene murE (GSU3074), UniProt Q748D2, EC 6.3.2.13
  UDP-N-acetyl-alpha-D-muramoyl-L-alanyl-D-glutamate + meso-2,6-diaminopimelate + ATP = UDP-N-acetyl-alpha-D-muramoyl-L-alanyl-gamma-D-glutamyl-meso-2,6-diaminopimelate + ADP + phosphate + H(+) [RHEA:23676]
  Cofactors: Mg(2+)
  Location: Cytoplasm
  Function: Catalyzes the addition of meso-diaminopimelic acid to the nucleotide precursor UDP-N-acetylmuramoyl-L-alanyl-D-glutamate (UMAG) in the biosynthesis of bacterial cell-wall peptidoglycan.
  Evidence for the pathway: by sequence model
Member: UDP-N-acetylglucosamine--N-acetylmuramyl-(pentapeptide) pyrophosphoryl-undecaprenol N-acetylglucosamine transferase, gene murG (GSU3069), UniProt Q748D6, EC 2.4.1.227
  di-trans,octa-cis-undecaprenyl diphospho-N-acetyl-alpha-D-muramoyl-L-alanyl-D-glutamyl-meso-2,6-diaminopimeloyl-D-alanyl-D-alanine + UDP-N-acetyl-alpha-D-glucosamine = di-trans,octa-cis-undecaprenyl diphospho-[N-acetyl-alpha-D-glucosaminyl-(1->4)]-N-acetyl-alpha-D-muramoyl-L-alanyl-D-glutamyl-meso-2,6-diaminopimeloyl-D-alanyl-D-alanine + UDP + H(+) [RHEA:31227]
  Location: Cell inner membrane; Peripheral membrane protein; Cytoplasmic side
  Function: Cell wall formation. Catalyzes the transfer of a GlcNAc subunit on undecaprenyl-pyrophosphoryl-MurNAc-pentapeptide (lipid intermediate I) to form undecaprenyl-pyrophosphoryl-MurNAc-(pentapeptide)GlcNAc (lipid intermediate II).
  Evidence for the pathway: by sequence model
